The Marine Podoiurus Phage P-SSP7 Nozzel Complex (P-SSP7 Nozzel) Family (TC 1.K.5)

Transporter Classification Database family. Class 1: Channels/Pores; subclass 1.K: .

The Marine Podoiurus Phage P-SSP7 Nozzel Complex (P-SSP7 Nozzel) Family Podovirus P-SSP7 infects Prochlorococcus marinus, the most abundant oceanic photosynthetic microorganism. Single-particle cryo-EM yielded icosahedral and asymmetrical structures of infectious P-SSP7 with 4.6-Å and 9-Å resolution, respectively (Liu et al. 2010). The asymmetric reconstruction revealed how symmetry mismatches are accommodated among five of the gene products at the portal vertex. Reconstructions of infectious and empty particles showed a conformational change of the 'valve' density in the nozzle, an orientation difference in the tail fibers, a disordering of the C terminus of the portal protein and the disappearance of the core proteins. In addition, cryo-EM of P-SSP7 infecting Prochlorococcus showed the same tail-fiber conformation as that in empty particles. These observations suggest a mechanism whereby, upon binding to the host cell, the tail fibers induce a cascade of structural alterations of the portal vertex complex that triggers DNA release (Liu et al. 2010).